Pathway figure: Magnesium Isoglycyrrhizinate Attenuates Anti-Tuberculosis Drug-Induced Liver Injury by Enhancing Intestinal Barrier Function and Inhibiting the LPS/TLRs/NFKB Signaling Pathway in Mice
Paper: Magnesium Isoglycyrrhizinate Attenuates Anti-Tuberculosis Drug-Induced Liver Injury by Enhancing Intestinal Barrier Function and Inhibiting the LPS/TLRs/NF-κB Signaling Pathway in Mice. Jin-Yu Gong, et al. Pharmaceuticals (Basel). 2022 Sep;15(9):1130. PMC9505492, F8

Caption: Mechanism of the protective effect of MgIG on HRZE-induced liver injury: MgIG alleviated HRZE-induced disruption in gut microbiota and damage of tight junction structures, then reduced LPS entry into the blood, inhibited the liver TLRs/NF-κB pathway and subsequent inflammatory response. Supplementation of Lactobacillus rhamnosus JYLR-005 alleviated HRZE-induced liver injury to a certain extent.
